# phosphatidylcholine:sterol O-acyltransferase
KEGG reaction R02114

Equation
Phosphatidylcholine + Sterol <=> 1-Acyl-sn-glycero-3-phosphocholine + Steryl ester

Compounds
- Phosphatidylcholine (C00157, C10H18NO8PR2)
- Sterol (C00370, C17H28O)
- Steryl ester (C01958, C18H27O2R)
- 1-Acyl-sn-glycero-3-phosphocholine (C04230, C9H20NO7PR)

Substrate-product pairs
- Phosphatidylcholine / 1-Acyl-sn-glycero-3-phosphocholine (RC00037)
- Sterol / Steryl ester (RC00055)

Pathways
- Glycerophospholipid metabolism (map00564)

Enzymes
- phosphatidylcholine---sterol O-acyltransferase (EC 2.3.1.43)

Orthologs
- lecithin-cholesterol acyltransferase (LCAT, K00650): human LCAT

Comment
- general reaction

Cross-references
- RHEA: 21207
